GDGT ring synthase (C-7 position)
KEGG ortholog K29186
Symbol: grsA
